COPD and autophagy pathway
Autophagy and pulmonary disease. Shi-xia Liao, et al. Ther Adv Respir Dis. 2019 Jan-Dec;13:1753466619890538. PMC6887802, Figure 2

COPD and autophagy pathway. A typical macroautophagic process starts from initiation induced by autophagic activators followed by nucleation, elongation/closure, fusion, and finally degradation/recycling. CSE induces autophagy nucleation through upregulating the expression of microRNA-21. In addition, CSE decreases the activity of histone deacetylase (HDAC), resulting in the increase of LC3B expression by enhancing the binding of Egr-1 and E2F factors, thus inducing autophagy. Beclin-1 not only participates in autophagy nucleation, but is also an important gene in the process of autosis.COPD, Chronic obstructive pulmonary disease; CSE, cigarette smoke extract; HDAC, histone deacetylase.

Possible Homo sapiens genes, matched automatically to the figure's text: EGR1, MTOR, GAL, ATG3, ATG7, ULK1, ATG14, ATG13
